Translesion synthesis (TLS) involving POLK-REV1(HUMAN)
Organism: Homo sapiens
Type: Gene Ontology causal activity model
Gene products: POLK, REV1

Activities:
1. protein-macromolecule adaptor activity, enabled by REV1 [direct assay: PMID 23143872]
   input: POLK [PMID 23143872]
   occurs in: site of DNA damage [PMID 10536157]
   part of: translesion synthesis [PMID 10536157]
   directly positively regulates (+) step 2 (POLK DNA-directed DNA polymerase activity) [direct assay: PMID 23143872]
2. DNA-directed DNA polymerase activity, enabled by POLK [direct assay: PMID 11024016]
   occurs in: site of DNA damage [PMID 28297716]
   part of: DNA biosynthetic process (part of translesion synthesis) [PMID 11024016]